Caption: Diagram of regulation and phosphorylation sites in CAD. CAD oligomerization is promoted under amino acids stimulation and more easily anchored onto the surface of lysosome. Lysosome provides CAD a physical environment and gives it better access to glutamine, which is needed for de novo pyrimidine biosynthesis. Growth factor activates MAPK, PKA, and PKC phosphorylation sites in the CAD protein. S6K1 phosphorylates CAD via the mTORC1 pathway activated by animo acids or the PI3K/AKT pathway activated by insulin. CPSII, the carbamoyl phosphate synthetase domains. DHO, the dehydrooratase domain. ATC, the ATCase domain. EGF, epidermal growth factor. MAPK, mitogen-activated protein kinase. PKA, protein kinase A. PKC, protein kinase C. mTORC1, mammalian target of rapamycin complex 1. S6K1, S6 kinase 1.
Paper: Pyrimidine Biosynthetic Enzyme CAD: Its Function, Regulation, and Diagnostic Potential. Guanya Li, et al. Int J Mol Sci. 2021 Oct;22(19):10253. PMC8508918, F3
Pathway figure: Pyrimidine Biosynthetic Enzyme CAD: Its Function, Regulation, and Diagnostic Potential
